Pathway: prephenate biosynthesis
Organism: Buchnera aphidicola subsp. Acyrthosiphon pisum (strain APS) (Acyrthosiphon pisum symbiotic bacterium)

Class: Metabolic intermediate biosynthesis

Sub-pathway: prephenate from chorismate
Step 1 of 1: Bifunctional chorismate mutase/prephenate dehydratase, gene pheA (BU392), UniProt P57472, EC 5.4.99.5, 4.2.1.51
  chorismate = prephenate [RHEA:13897]
  prephenate + H(+) = 3-phenylpyruvate + CO2 + H2O [RHEA:21648]
  Location: Cytoplasm
  Function: Catalyzes the Claisen rearrangement of chorismate to prephenate and the decarboxylation/dehydration of prephenate to phenylpyruvate.
  Evidence for the pathway: by similarity
